MNXR191702: reaction in the MetaNetX namespace

Reaction: UDP-N-acetyl-alpha-D-galactosamine + a ganglioside GT3 (d18:1(4E)) = UDP + Ganglioside-GT2
Not balanced or not checked.
Compounds:
- UDP-N-acetyl-alpha-D-galactosamine (MNXM1100890; chebi:67138), C17H25N3O17P2, charge -2, SMILES CC(=O)N[C@H]1[C@@H](OP(=O)([O-])OP(=O)([O-])OC[C@H]2O[C@@H](N3C=CC(=O)NC3=O)[C@H](O)[C@@H]2O)O[C@H](CO)[C@H](O)[C@@H]1O
- a ganglioside GT3 (d18:1(4E)) (MNXM730984; chebi:78438), C64H104N4O37*, charge -3, SMILES [*]C(=O)N[C@@H](CO[C@@H]1O[C@H](CO)[C@@H](O[C@@H]2O[C@H](CO)[C@H](O)[C@H](O[C@]3(C(=O)[O-])C[C@H](O)[C@@H](NC(C)=O)[C@H]([C@H](O)[C@@H](CO)O[C@]4(C(=O)[O-])C[C@H](O)[C@@H](NC(C)=O)[C@H]([C@H](O)[C@@H](CO)O[C@]5(C(=O)[O-])C[C@H](O)[C@@H](NC(C)=O)[C@H]([C@H](O)[C@H](O)CO)O5)O4)O3)[C@H]2O)[C@H](O)[C@H]1O)[C@H](O)/C=C/CCCCCCCCCCCCC
- UDP (MNXM1102128; chebi:58223), C9H11N2O12P2, charge -3, SMILES O=C1C=CN([C@@H]2O[C@H](COP(=O)([O-])OP(=O)([O-])[O-])[C@@H](O)[C@H]2O)C(=O)N1
- Ganglioside-GT2 (MNXM1107939; seedM:cpd36084), C72H117N5O42*, charge -3, SMILES [*]C(=O)N[C@@H](CO[C@@H]1O[C@H](CO)[C@@H](O[C@@H]2O[C@H](CO)[C@H](O[C@@H]3O[C@H](CO)[C@H](O)[C@H](O)[C@H]3NC(C)=O)[C@H](O[C@]3(C(=O)[O-])C[C@H](O)[C@@H](NC(C)=O)[C@H]([C@H](O)[C@@H](CO)O[C@]4(C(=O)[O-])C[C@H](O)[C@@H](NC(C)=O)[C@H]([C@H](O)[C@@H](CO)O[C@]5(C(=O)[O-])C[C@H](O)[C@@H](NC(C)=O)[C@H]([C@H](O)[C@H](O)CO)O5)O4)O3)[C@H]2O)[C@H](O)[C@H]1O)[C@H](O)/C=C/CCCCCCCCCCCCC

The same reaction in each source database:
- ModelSEED rxn44343: NeuAc-alpha2->8NeuAc-alpha2->8NeuAc2->3LacCer + UDP-GalNAc = UDP + Ganglioside-GT2
